Curated chemical-gene interactions, Comparative Toxicogenomics Database
Organism: Rattus norvegicus

The compound results in decreased expression of mRNA:
- Casp3, Casp8, Casp9 (PMID 17612592)

The compound results in increased activity of protein:
- Abcc9 (PMID 28842488)

Interactions in context:
- 5-hydroxydecanoic acid inhibits the reaction [the compound inhibits the reaction [Rotenone results in increased expression of TNF protein]] (PMID 19012619)
- the compound inhibits the reaction [Rotenone results in increased expression of TNF protein] (PMID 19012619)

Effects on cell and tissue processes:
- the compound results in decreased apoptotic process, in Brain, Neurons (PMID 17612592)
- Glyburide inhibits the reaction [the compound inhibits the reaction [1-Methyl-4-phenylpyridinium results in increased cell death]], in PC12 Cells (PMID 21800153)
- the compound inhibits the reaction [1-Methyl-4-phenylpyridinium results in increased cell death], in PC12 Cells (PMID 21800153)
- the compound inhibits the reaction [[Iodoacetates co-treated with Antimycin A] results in increased cell death], in Retina, Microvessels (PMID 11840346)
- the compound promotes the reaction [sodium bisulfide inhibits the reaction [1-Methyl-4-phenylpyridinium results in increased cell death]], in PC12 Cells (PMID 21800153)
- sodium bisulfide promotes the reaction [the compound inhibits the reaction [1-Methyl-4-phenylpyridinium results in increased cell death]], in PC12 Cells (PMID 21800153)
- the compound affects monoatomic ion transport, in Mesentery, Blood Vessels (PMID 1695818)
- KCNJ8 protein mutant form promotes the reaction [the compound results in increased positive regulation of inward rectifier potassium channel activity], in COS Cells (PMID 28842488)
- KCNJ8 protein mutant form promotes the reaction [[the compound results in increased positive regulation of inward rectifier potassium channel activity] which results in increased export of Rubidium], in COS Cells (PMID 28842488)
- the compound results in increased positive regulation of inward rectifier potassium channel activity, in COS Cells (PMID 28842488)
- [the compound results in increased positive regulation of inward rectifier potassium channel activity] which results in increased export of Rubidium, in COS Cells (PMID 28842488)
- the compound affects regulation of membrane potential, in Mesentery, Blood Vessels (PMID 1695818)
- Glyburide inhibits the reaction [Mexiletine promotes the reaction [the compound inhibits the reaction [Phenylephrine results in increased vasoconstriction]]], in Aorta, Thoracic (PMID 10201690)
- Glyburide inhibits the reaction [the compound inhibits the reaction [3-Pyridinecarboxylic acid, 1,4-dihydro-2,6-dimethyl-5-nitro-4-(2-(trifluoromethyl)phenyl)-, Methyl ester results in increased vasoconstriction]], in Kidney, Arterioles (PMID 7586223)
- Glyburide inhibits the reaction [the compound inhibits the reaction [Phenylephrine results in increased vasoconstriction]], in Aorta, Thoracic (PMID 10201690)
- Lidocaine inhibits the reaction [the compound inhibits the reaction [Phenylephrine results in increased vasoconstriction]], in Aorta, Thoracic (PMID 10201690)
- Mexiletine promotes the reaction [the compound inhibits the reaction [Phenylephrine results in increased vasoconstriction]], in Aorta, Thoracic (PMID 10201690)
- the compound inhibits the reaction [3-Pyridinecarboxylic acid, 1,4-dihydro-2,6-dimethyl-5-nitro-4-(2-(trifluoromethyl)phenyl)-, Methyl ester results in increased vasoconstriction], in Kidney, Arterioles (PMID 7586223)
- the compound inhibits the reaction [Norepinephrine results in increased vasoconstriction], in Mesentery, Blood Vessels (PMID 1695818)
- the compound inhibits the reaction [Phenylephrine results in increased vasoconstriction], in Aorta, Thoracic (PMID 10201690)
- the compound inhibits the reaction [Phenylephrine results in increased vasoconstriction], in Thoracic Arteries (PMID 30244120)
- Glyburide inhibits the reaction [Mexiletine promotes the reaction [the compound results in increased vasodilation]], in Aorta, Thoracic (PMID 10201690)
- Glyburide inhibits the reaction [the compound results in increased vasodilation], in Aorta, Thoracic (PMID 10201690)
- Lidocaine inhibits the reaction [the compound results in increased vasodilation], in Aorta, Thoracic (PMID 10201690)
- Mexiletine promotes the reaction [the compound results in increased vasodilation], in Aorta, Thoracic (PMID 10201690)
- the compound results in increased vasodilation, in Aorta, Thoracic (PMID 10201690)
- the compound results in increased vasodilation, in Mesentery, Blood Vessels (PMID 1695818)

Compound: Pinacidil (MeSH D020110)
